Valine, leucine and isoleucine biosynthesis (ec00290)

Organism: Escherichia coli K-12 MG1655
Source: ECMDB

Proteins
2-isopropylmalate synthase (leuA, b0074, P09151); 3-isopropylmalate dehydratase large subunit (leuC, b0072, P0A6A6); 3-isopropylmalate dehydratase small subunit (leuD, b0071, P30126); 3-isopropylmalate dehydrogenase (leuB, b0073, P30125); Acetolactate synthase isozyme 1 large subunit (ilvB, b3671, P08142); Acetolactate synthase isozyme 1 small subunit (ilvN, b3670, P0ADF8); Acetolactate synthase isozyme 2 small subunit (ilvM, b3769, P0ADG1); Acetolactate synthase isozyme 3 large subunit (ilvI, b0077, P00893); Acetolactate synthase isozyme 3 small subunit (ilvH, b0078, P00894); Branched-chain-amino-acid aminotransferase (ilvE, b3770, P0AB80); Dihydroxy-acid dehydratase (ilvD, b3771, P05791); Isoleucyl-tRNA synthetase (ileS, b0026, P00956); Ketol-acid reductoisomerase (ilvC, b3774, P05793); Leucyl-tRNA synthetase (leuS, b0642, P07813); Pyruvate dehydrogenase E1 component (aceE, b0114, P0AFG8); Threonine dehydratase biosynthetic (ilvA, b3772, P04968); Threonine dehydratase catabolic (tdcB, b3117, P0AGF6); Uncharacterized aminotransferase yfbQ (yfbQ, b2290, P0A959); Valine--pyruvate aminotransferase (avtA, b3572, P09053); Valyl-tRNA synthetase (valS, b4258, P07118)

Metabolites
(R) 2,3-Dihydroxy-3-methylvalerate; (R)-2,3-Dihydroxy-isovalerate; (R)-3-Hydroxy-3-methyl-2-oxopentanoate; (S)-2-Acetolactate; 2,3-Dihydroxyisovaleric acid; 2-Aceto-2-hydroxy-butyrate; 2-Acetolactate; 2-Aminobut-2-enoate; 2-Iminobutanoate; 2-Isopropyl-3-oxosuccinate; 2-Isopropylmalic acid; 2-Keto-3-methyl-valerate; 2-Ketobutyric acid; 3-Carboxy-3-hydroxy-isocaproate; 3-Hydroxy-3-methyl-2-oxobutanoic acid; 3-Isopropylmalate; 3-Methyl-2-oxovaleric acid; Acetyl-CoA; Adenosine monophosphate; Adenosine triphosphate; Ammonia; Carbon dioxide; Coenzyme A; D-Erythro-3-Methylmalate; Hydrogen ion; Isopropylmaleate; Ketoleucine; L-Alanine; L-Glutamate; L-Isoleucine; L-Leucine; L-Threonine; L-Valine; L-Valyl-tRNA(Val); NAD; NADH; NADP; NADPH; Pyrophosphate; Pyruvic acid; Water; a-Ketoisovaleric acid; alpha-Ketoglutarate; alpha-Ketoisovaleric acid

Reactions of these enzymes among the pathway's metabolites
1. 3-Methyl-2-oxovaleric acid + Water + Acetyl-CoA => Coenzyme A + Hydrogen ion + 2-Isopropylmalic acid; enzyme: 2-isopropylmalate synthase (leuA)
2. 3-Isopropylmalate => Isopropylmaleate + Water (PMID 22102590); enzyme: 3-isopropylmalate dehydratase large subunit (leuC)
3. L-Threonine => 2-Ketobutyric acid + Ammonia (R00996; PMID 22102590); enzyme: Threonine dehydratase biosynthetic (ilvA), Threonine dehydratase catabolic (tdcB)
4. 2-Acetolactate + Carbon dioxide <=> 2 Pyruvic acid (R00006; PMID 22102590); enzyme: Acetolactate synthase isozyme 1 large subunit (ilvB), Acetolactate synthase isozyme 1 small subunit (ilvN), Acetolactate synthase isozyme 2 small subunit (ilvM), Acetolactate synthase isozyme 3 large subunit (ilvI), Acetolactate synthase isozyme 3 small subunit (ilvH)
5. 2 Pyruvic acid => 2-Acetolactate + Carbon dioxide (R00006; PMID 22102590); enzyme: Acetolactate synthase isozyme 1 large subunit (ilvB), Acetolactate synthase isozyme 1 small subunit (ilvN), Acetolactate synthase isozyme 2 small subunit (ilvM), Acetolactate synthase isozyme 3 large subunit (ilvI), Acetolactate synthase isozyme 3 small subunit (ilvH)
6. L-Valine + Pyruvic acid => L-Alanine + a-Ketoisovaleric acid; enzyme: Valine--pyruvate aminotransferase (avtA)